AMP biosynthesis via de novo pathway in Xylella fastidiosa (strain Temecula1 / ATCC 700964)

Class: Purine metabolism

Sub-pathway: AMP from IMP
Step 1 of 2: Adenylosuccinate synthetase, gene purA (PD_1627), UniProt Q87B33, EC 6.3.4.4
  IMP + L-aspartate + GTP = N(6)-(1,2-dicarboxyethyl)-AMP + GDP + phosphate + 2 H(+) [RHEA:15753]
  Cofactors: Mg(2+)
  Location: Cytoplasm
  Function: Plays an important role in the de novo pathway of purine nucleotide biosynthesis. Catalyzes the first committed step in the biosynthesis of AMP from IMP.
  Evidence for the pathway: by sequence model
